Pathway figure: F igure  1.—
Paper: High Nucleotide Divergence in Developmental Regulatory Genes Contrasts With the Structural Elements of Olfactory Pathways in Caenorhabditis. Richard Jovelin, et al. Genetics. 2009 Apr;181(4):1387-1397. PMC2666507, F1
Text mining of the figure suggests these Caenorhabditis elegans genes: osm-9, ocr-2, odr-10, odr-3, gpa-3, odr-7, gpa-5, odr-1, daf-11, tax-2, tax-4, gpa-13, gpa-2

Caption: Olfactory pathways mediated by the neurons AWA and AWC within Caenorhabditis elegans. Each pathway corresponds to one of the two main types of olfactory pathways found in invertebrates and vertebrates. AWA activates a TRPV channel and AWC activates a cyclic nucleotide-gated channel. The nuclear receptor odr-7 controls the identity of the AWA neurons, by inducing AWA-specific genes and repressing AWC-specific genes. The homeobox ceh-36 controls the identity of the AWC neurons.
